NTSR2 (Homo sapiens): relations recorded in Comparative Toxicogenomics Database

NTSR2 is affected by Resveratrol [PMID 23557933]; benzo[a]pyrene [PMID 27901495]; hydralazine [PMID 17183730]; neurotensin; valproic acid [PMID 17183730, 29154799].